Heptadecanoyl-ACPs (cpd27247) in ModelSEED biochemistry

formula C31H58N3O9PR2S, charge 0; SMILES *[NH2+][C@@H](COP(=O)([O-])OCC(C)(C)[C@@H](O)C(=O)NCCC(=O)NCCSC(=O)CCCCCCCCCCCCCCCC)C(*)=O

Synonyms: a heptodecanoyl-[acp]

MetaCyc Heptadecanoyl-ACPs

Consumed in:
- 3 H+ + Malonyl-CoA + Heptadecanoyl-ACPs <=> CoA + 2 CO2 + ACP + 1-octadecene (rxn23513, EC 2.3.1.-)
- H+ + Malonyl-CoA + Donor-H2 + Heptadecanoyl-ACPs <=> CoA + 2 CO2 + ACP + Acceptor + 1-octadecene (rxn47503)